Drug: Lactomin and amylolytic bacillus
KEGG drug D08701
Also called: Biofermin (TN)

[Properties]
- Component: Lactomin, Amylolytic bacillus

[Efficacy]
- Intestinal regulator

[Classification]
- Therapeutic category of drugs in Japan > 2  Agents affecting individual organs > 23  Digestive organ agents > 231  Antidiarrheals, intestinal regulators > 2316  Probiotics

[Comment]
- Therapeutic category: 2316
- Product: D08701<JP>

[Cross-references]
- PubChem: 96025384
